Organism: Homo sapiens

Steps:

Reaction 1: ASL variants don't synthesize fumarate and arginine
Failed reaction: it does not take place, and no products form. Normal inputs: ARSUA
Location: cytosol
Defective catalyst: ASL variant tetramers, lacking its normal argininosuccinate lyase activity (EC 4.3.2.1)
Loss-of-function mutations in the ASL gene encoding argininosuccinate lyase cause the autosomal recessive urea cycle disorder argininosuccinic aciduria (reviewed in Nagmani et al, 2019; Schmitt Ribas et al, 2022; Matsumoto et al, 2019).
The following mutations have been identified in patients with argininosuccinic aciduria, are generally classified as pathogenic or likely pathogenic by ClinVar (although there are conflicting reports on pathogenicity for alleles R279Q and M360T), and are annotated here as either candidates or members depending on the extent of their biochemical characterization:
Candidates:
ASL E73K (Trevisson et al, 2009)
ASL D87G (Yu et al, 2001; Walker et al, 1997)
ASL R113Q (Trevisson et al, 2007; Trevisson et al, 2009; Erez et al, 2011)
ASL R182Q (Trevisson et al, 2009; Balmer et al, 2014)
ASL R186QL (Trevisson et al, 2007; Trevisson et al, 2009)
ASL R236W (Trevisson et al, 2007; Trevisson et al, 2009; Erez et al, 2011)
ASL D273N (Balmer et al, 2014)
ASL R297Q (Trevisson et al, 2009)
ASL Q354* (AlTassan et al, 2018)
ASL M360T (Yu et al, 2001)
ASL M382R (Trevisson et al, 2007; Trevisson et al, 2009)
ASL A398D (Yu et al, 2001; Walker et al, 1997)
ASL R456W (Trevisson et al, 2007; Trevisson et al, 2009)
Members:
ASL R12Q (Sampaleanu et al, 2001; Hu et al, 2015)
ASL D31N (Trevisson et al, 2007; Trevisson et al, 2009)
ASL R95C (Walker et al, 1990; Hu et al, 2015)
ASL V178M (Kleijer et al, 2002; Trevisson et al, 2007; Trevisson et al, 2009; Hu et al, 2015)
ASL Q286R (Walker et al, 1990; Sampaleanu et al, 2001; Yu et al, 2001; Barbosa et al, 1991; Trevisson et al, 2007; Trevisson et al, 2009; Walker et al, 1997; Hu et al, 2015)
ASL V335l (Trevisson et al, 2007; Trevisson et al, 2009; Hu et al, 2015)
ASL R379C (Kleijer et al, 2002; Hu et al, 2015)
ASL R385C (Kleijer et al, 2002; Hu et al, 2015)
Where:
  ARSUA = (N(omega)-L-arginino)succinate(1-)
  ASL variant tetramers = complex of 4 ASL variants
  ASL variants = any of ASL R12Q, ASL D31N, ASL R95C, ASL V178M, ASL Q286R, ASL V335L, ASL R379C, ASL R385C, ASL E73K, ASL D87G, ASL R113Q, ASL R182Q, ASL R186Q, ASL R236W, ASL D237N, ASL R297Q, ASL Q354*, ASL A398D, ASL M360T, ASL M382R, ASL R456W
References, PMID: 34665389, 2263616, 21290785, 9045711, 12408190, 11747433, 22081021, 31110235, 29326055, 11747432, 24166829, 1705937, 19703900, 25778938, 17326097

Members (1): ASL

Pathway: ASL variants cause argininosuccinate aciduria
Reactome R-HSA-9956529

Parent pathway: Diseases of the urea cycle

Argininosuccinate lyase (ASL) is a homotetrameric enzyme that catalyzes the fourth reaction of the urea cycle, the cleavage of argininosuccinate to arginine and fumarate (Walker et al, 1990; Walker et al, 1997; Yu et al, 2001; reviewed in Nagmani et al, 2019). Mutations in ASL cause argininosuccinic aciduria (OMIM 207900), an autosomal recessive disorder that affects 1:70,000 to 1:218,000 live births (reviewed in Nagmani et al, 2019). Like other disorders of urea cycle enzymes, argininosuccinic aciduria is clinically diverse, with a severe neonatal form characterized by hyperammonemia, encephalopathy and respiratory alkalosis and a milder, late onset form that may be triggered by stress or infection (reviewed in Nagmani et al, 2019). Late onset alleles of ASL often retain residual activity, with heterozygous mutations interacting in vivo to restore a functional active site through intramolecular complementation (Yu et al, 2001; Trevisson et al, 2009; reviewed in Nagmani et al, 2019).
References, PMID: 11747433, 2263616, 19703900, 21290785, 9045711